tetra-mycolyl-hexa-arabinose-compounds--all (cpd16976) in ModelSEED biochemistry

formula C86H167O4, charge -1, mass 1263.0

Formed in:
- tetramycolyl-hexaarabinoside--tdm1--tdm2-tre---Mtb <=> tetra-mycolyl-hexa-arabinose-compounds--all (rxn13543)
- tetramycolyl-hexaarabinoside--tdm1--tdm3--tre---Mtb <=> tetra-mycolyl-hexa-arabinose-compounds--all (rxn13544)
- tetramycolyl-hexaarabinoside--tdm1--tdm4--tre---Mtb <=> tetra-mycolyl-hexa-arabinose-compounds--all (rxn13545)
- tetramycolyl-hexaarabinoside--tdm2--tdm3--tre---Mtb <=> tetra-mycolyl-hexa-arabinose-compounds--all (rxn13546)
- tetramycolyl-hexaarabinoside--tdm2--tdm4--tre---Mtb <=> tetra-mycolyl-hexa-arabinose-compounds--all (rxn13547)
- tetramycolyl-hexaarabinoside--tdm3--tdm4--tre---Mtb <=> tetra-mycolyl-hexa-arabinose-compounds--all (rxn13548)